O-GlcNAcylation pathway and its association with glucose metabolism
O-GlcNAcylation as an emerging molecular target for cholangiocarcinoma therapy (Review). Purin Charoensuksai, et al. Oncol Rep. 2025 Oct;54(4). PMC12308815, F2

O-GlcNAcylation pathway and its association with glucose metabolism. (A) UDP-GlcNAc, the GlcNAc donor molecule, is synthesized via the HBP, a metabolic branch stemming from glycolysis. Glycolysis is associated with other metabolic pathways, including the TCA cycle, OxPhos, PPP and one-carbon cycle. (B) HBP pathway integrates glucose, amino acid, lipid and nucleotide metabolism in the synthesis of the donor molecule UDP-GlcNAc. Figure constructed using BioArt (bioart.niaid.nih.gov/). UDP-GlcNAc, uridine diphosphate N-acetylglucosamine; HBP, hexosamine biosynthesis pathway; TCA, tricarboxylic acid cycle; OxPhos, oxidative phosphorylation; PPP, pentose phosphate pathway; OGT, O-GlcNAc transferase; OGA, O-GlcNAcase; PFK, phosphofructokinase; G6P, glucose-6-phosphate; F1,6P, fructose 1,6-bisphosphate; G3P, glyceraldehyde-3-phosphate; 1,3PBG, 1,3-bisphosphoglycerate; 3PG, 3-phosphoglycerate; PEP, phosphoenolpyruvate; PGK, phosphoglycerate kinase; PK, pyruvate kinase; LDHA, lactate dehydrogenase A; PDH, pyruvate dehydrogenase; GFAT, glutamine fructose-6-phosphate amidotransferase; Fruc, fructose; UAP, UDP-N-acetylglucosamine pyrophosphorylase 1; Glut, glucose transporter; UTP, uridine triphosphate

Candidate Homo sapiens genes, from OCR of the figure and alias matching: GAPDH, LDHA, OGT, OGA, PDK1, UAP1
